RIPPLY2: pathway-derived functional interactions
Reactome functional interaction network. Organism: Homo sapiens.

RIPPLY2 is acted on by [expression control] REST.
RIPPLY2 is functionally linked, without direction, to [same complex, shared input] ADRM1, PSMA1, PSMA2, PSMA3, PSMA4, PSMA5, PSMA6, PSMA7, PSMB1, PSMB2, PSMB3, PSMB4, PSMB5, PSMB6, PSMB7, PSMC1, PSMC2, PSMC3, PSMC4, PSMC5, PSMC6, PSMD1, PSMD11, PSMD12, PSMD13, PSMD14, PSMD2, PSMD3, PSMD6, PSMD7, PSMD8, SEM1, TBX6.